Type: protein
Organism: Homo sapiens

Targets:
- [this protein] up-regulates Excitatory_synaptic_transmission (phenotype) (indirect). PMID 24564659
- [this protein] up-regulates the quantity of D-serine (small molecule) by relocalization. PMID 12393813
- [this protein] up-regulates the quantity of calcium(2+) (small molecule) by relocalization. PMID 29953871

Regulator: GRIK4
Identifier: Q16099
Protein name: Glutamate receptor ionotropic, kainate 4